Pathway: polypeptide chain elongation
Organism: Flavobacterium psychrophilum (strain ATCC 49511 / DSM 21280 / CIP 103535 / JIP02/86)

Class: Protein biosynthesis

Member: Elongation factor P, gene efp (FP0975), UniProt A6GY96
  Location: Cytoplasm
  Function: Involved in peptide bond synthesis. Stimulates efficient translation and peptide-bond synthesis on native or reconstituted 70S ribosomes in vitro. Probably functions indirectly by altering the affinity of the ribosome for aminoacyl-tRNA, thus increasing their reactivity as acceptors for peptidyl transferase.
  Evidence for the pathway: by sequence model
